Equation: an alditol + NAD(+) = an aldose + NADH + H(+)
Left side:
- an alditol: POLYMER:9555; formula C2H6O2(CH2O)n, charge (0)(0)n; polymer of CHEBI:17522
- NAD(+) [NAD(1−)]: CHEBI:57540; formula C21H26N7O14P2, charge -1; SMILES NC(=O)c1ccc[n+]([C@@H]2O[C@H](COP(=O)([O-])OP(=O)([O-])OC[C@H]3O[C@@H](n4cnc5c(N)ncnc54)[C@H](O)[C@@H]3O)[C@@H](O)[C@H]2O)c1
Right side:
- an aldose: POLYMER:9554; formula C2H4O2(CH2O)n, charge (0)(0)n; polymer of CHEBI:15693
- NADH [NADH(2−)]: CHEBI:57945; formula C21H27N7O14P2, charge -2; SMILES NC(=O)C1=CN([C@@H]2O[C@H](COP(=O)([O-])OP(=O)([O-])OC[C@H]3O[C@@H](n4cnc5c(N)ncnc54)[C@H](O)[C@@H]3O)[C@@H](O)[C@H]2O)C=CC1
- H(+) [hydron]: CHEBI:15378; formula H, charge 1; SMILES [H+]
Status: approved, chemically balanced.
Specific form of: a primary alcohol + NAD(+) = an aldehyde + NADH + H(+) (RHEA:10736)
General form of 2 reaction(s):
- L-arabinitol + NAD(+) = L-arabinose + NADH + H(+) (RHEA:25225)
- galactitol + NAD(+) = D-galactose + NADH + H(+) (RHEA:37963)

Enzymes curated in Swiss-Prot (8 proteins, 7 organisms):
- Saccharomyces cerevisiae (strain ATCC 204508 / S288c) (Baker's yeast): GRE3 (P38715; experimental; PMID:10407268, PMID:7747971)
- Trichoderma reesei (Filamentous fungus) (Hypocrea jecorina): xyl1 (Q876L8; experimental; PMID:17924946)
- Cricetulus griseus (Chinese hamster) (Cricetulus barabensis griseus): AKR1B8 (O08782)
- Dictyostelium discoideum (Social amoeba): alrB (Q54NZ7); alrC (Q55FL3)
- Encephalitozoon cuniculi (strain GB-M1) (Microsporidian parasite): ECU01_0970 (Q8SSK6)
- Hordeum vulgare (Barley): (P23901)
- Mus musculus (Mouse): Akr1b8 (P45377)

Literature: PMID:21168333, PMID:10407268, PMID:7747971, PMID:21048316, PMID:4216364, PMID:14401390

Enzyme classification: EC 1.1.1.21, aldose reductase
Gene Ontology function: GO:0004022 alcohol dehydrogenase (NAD+) activity
Cross-references: MetaCyc ALDEHYDE-REDUCTASE-RXN; KEGG R02819
Rhea entry RHEA:12785.
